Relations of Homo sapiens RMST in Comparative Toxicogenomics Database, through Pathway Commons
Pathway Commons computed the links between genes from records about chemicals. Many just mean that two genes share a chemical or a treatment in the cited papers.

RMST has its expression controlled by NOG [PMID 27188386].
RMST is affected by 17beta-hydroxy-5alpha-androstan-3-one [PMID 29581250]; aflatoxin B1 [PMID 27153756]; all-trans-retinoic acid [PMID 21934132]; benzo[a]pyrene [PMID 27901495]; dorsomorphin [PMID 27188386]; entinostat [PMID 27188386]; mercury dibromide [PMID 26272509, 27188386]; methylmercury chloride [PMID 23179753, 28001369]; p-chloromercuribenzoic acid [PMID 26272509, 27188386]; panobinostat [PMID 27188386]; phenylmercury acetate [PMID 26272509, 27188386]; trichostatin A [PMID 24935251, 26272509, 27188386]; valproic acid [PMID 23179753, 24383497, 24935251, 26272509, 27188386, 28001369].